Desipramine
Mus musculus, Comparative Toxicogenomics Database, MeSH D003891

Desipramine results in increased expression of mRNA:
- Bdnf (PMID 15555640)
- Slc17a7 (PMID 16111724)

Desipramine results in decreased expression of mRNA:
- Camkk1, Camkk2 (PMID 15555640)

Desipramine results in increased activity of protein:
- Ache (PMID 29614332)

Desipramine results in increased expression of protein:
- Slc17a7 (PMID 16111724)

Desipramine results in decreased activity of protein:
- Slc6a2 (PMID 19616025)

Desipramine results in decreased expression of protein:
- Slc6a2 (PMID 18923402)

Interactions in context:
- DBH protein results in increased susceptibility to Desipramine (PMID 15148402)
- Bupivacaine inhibits the reaction [[Desipramine results in decreased activity of SLC6A2 protein] which results in decreased abundance of Norepinephrine] (PMID 16725121)
- [Desipramine binds to and results in decreased activity of SLC6A2 protein] which results in decreased susceptibility to 1-Methyl-4-phenylpyridinium (PMID 20079841)
- [Desipramine results in decreased activity of SLC6A2 protein] which results in decreased abundance of Norepinephrine (PMID 16725121)
- Lidocaine inhibits the reaction [[Desipramine results in decreased activity of SLC6A2 protein] which results in decreased abundance of Norepinephrine] (PMID 16725121)
- tricaine inhibits the reaction [[Desipramine results in decreased activity of SLC6A2 protein] which results in decreased abundance of Norepinephrine] (PMID 16725121)

Effects on cell and tissue processes:
- Desipramine inhibits the reaction [INS protein results in increased establishment of protein localization to plasma membrane], in 3T3-L1 Cells (PMID 30591588)
- Desipramine inhibits the reaction [[INS protein results in increased establishment of protein localization to plasma membrane] which affects the localization of SLC2A4 protein], in 3T3-L1 Cells (PMID 30591588)
- Desipramine inhibits the reaction [Vitamin A results in increased positive regulation of retinoic acid receptor signaling pathway], in Embryo, Mammalian, Fibroblasts, Cell Line (PMID 26820057)
